MNXR105830: Y+LAT2 Utilized transport

Reaction: L-alanine (MNXM1105732) [side 1] + Na(+) (MNXM27) [side 1] + L-arginine (MNXM739527) [side 2] = L-alanine (MNXM1105732) [side 2] + Na(+) (MNXM27) [side 2] + L-arginine (MNXM739527) [side 1]
Mass and charge balanced. Transport between compartments.
Compounds:
- L-alanine (MNXM1105732; chebi:57972), C3H7NO2, charge 0, SMILES C[C@H]([NH3+])C(=O)[O-]
- Na(+) (MNXM27; chebi:29101), Na, charge 1, SMILES [Na+]
- L-arginine (MNXM739527; chebi:32682), C6H15N4O2, charge 1, SMILES NC(=[NH2+])NCCC[C@H]([NH3+])C(=O)[O-]

The same reaction in each source database:
- BiGG r1918 (Y+LAT2 Utilized transport): L-Alanine [cytosol] + Sodium [cytosol] + L-Arginine [extracellular] = L-Arginine [cytosol] + L-Alanine [extracellular] + Sodium [extracellular]
- VMH r1918: Sodium [extracellular] + L-alanine [extracellular] + L-arginine [cytosol] => Sodium [cytosol] + L-alanine [cytosol] + L-arginine [extracellular]
